Acemannan induction of IL-6/-8 expression and p50/DNA binding in gingival fibroblasts via TLR5/ / NFKB-dependent signaling pathway
Extraction, Purification, Structural Characteristics, Biological Activities and Pharmacological Applications of Acemannan, a Polysaccharide from Aloe vera: A Review. Chang Liu, et al. Molecules. 2019 Apr;24(8):1554. PMC6515206, F4

Acemannan induction of IL-6/-8 expression and p50/DNA binding in gingival fibroblasts via TLR5/ / NF-κB-dependent signaling pathway.

Automatic matches of the figure's words to Homo sapiens gene names (unchecked): NFKB1, IL6, GAL, CXCL8, TLR5
